Regulator: Olopatadine
Type: chemical
Organism: Homo sapiens
Identifier: CHEBI:7769

Targets:
1. Olopatadine (chemical) down-regulates the activity of HRH1 by chemical inhibition. PMID 18446005